MBD2: innate immunity interactions
Curated in InnateDB. Organism: Homo sapiens.

MBD2 physically interacts with MBD3L2 (physical interaction). gst pull down, kidney cell line, PMID 15701600; pull down, PMID 15701600; two hybrid, PMID 15701600
MBD3 physically interacts with MBD2 (physical interaction). gst pull down, kidney cell line, PMID 15701600; two hybrid, PMID 15701600; pull down, PMID 15701600; two hybrid, PMID 15456747; two hybrid, PMID 10947852; pull down, PMID 10444591
ZNF219 interacts with MBD2 (physical association). anti tag coimmunoprecipitation, epithelial cell, embryonic kidney cell line, PMID 26186194